# Lappaol C
KEGG compound C17686

Properties:
  Formula: C30H34O10
  Exact mass: 554.2152
  Mol weight: 554.58

Cross-references:
  PubChem: 96024027
  KNApSAcK: C00000688
  NIKKAJI: J1.525.917E
